Pathway figure: Pectin oligosaccharides (POS) regulates STAT 1 and 3 signaling pathway by the leptin receptor
Paper: Pectin Oligosaccharides Ameliorate Colon Cancer by Regulating Oxidative Stress- and Inflammation-Activated Signaling Pathways. Haidong Tan, et al. Front Immunol. 2018;9:1504. PMC6036268, F5
Candidate Homo sapiens genes, from OCR of the figure and alias matching: IL6, PRKCG, PRKCH, IL18, STAT5B, CXCL8, IL1RN, STAT5A, PRKCB, PRKCD, STAT4, PRKCA, MAF, STAT3, PRKCE, STAT2, PRKCI, PRKD3, STAT1, PRKCQ, PRKCZ, TNF, STAT6

Caption: Pectin oligosaccharides (POS) regulates STAT 1 and 3 signaling pathway by the leptin receptor. POS-binding leptin receptor forms signal transduction and transcriptional activator 1 or STAT3 complex, which induces cell apoptosis or cell survival.
